# Transferred to 2.1.1.354 and 2.1.1.355 and 2.1.1.356 and 2.1.1.357 and 2.1.1.358 and 2.1.1.359 and 2.1.1.360 and 2.1.1.361 and 2.1.1.362
EC 2.1.1.43
Class: Transferases > Transferring one-carbon groups > Methyltransferases

Comment:
  Transferred entry: histone-lysine N-methyltransferase. Now described by EC 2.1.1.354, [histone H3]-lysine4 N-trimethyltransferase; EC 2.1.1.355, [histone H3]-lysine9 N-trimethyltransferase; EC 2.1.1.356, [histone H3]-lysine27 N-trimethyltransferase; EC 2.1.1.357, [histone H3]-lysine36 N-dimethyltransferase; EC 2.1.1.358, [histone H3]-dimethyl-L-lysine36 N-methyltransferase; EC 2.1.1.359, [histone H3]-lysine36 N-trimethyltransferase; EC 2.1.1.360, [histone H3]-lysine79 N-trimethyltransferase; EC 2.1.1.361, [histone H4]-lysine20 N-methyltransferase, and EC 2.1.1.362, [histone H4]-N-methyl-L-lysine20 N-methyltransferase.

History:
  EC 2.1.1.43 created 1976, modified 1982, modified 1983, deleted 2019
